Organism: Bacillus thuringiensis (strain Al Hakam)

Sub-pathway: GMP from XMP (L-Gln route)
Step 1 of 1: GMP synthase [glutamine-hydrolyzing], gene guaA (BALH_0254), UniProt A0R8W7, EC 6.3.5.2
  XMP + L-glutamine + ATP + H2O = GMP + L-glutamate + AMP + diphosphate + 2 H(+) [RHEA:11680]
  Evidence for the pathway: by sequence model

Pathway: GMP biosynthesis (purine metabolism) in Bacillus thuringiensis (strain Al Hakam).
